CXCL16: pathway-derived functional interactions
Reactome functional interaction network. Organism: Homo sapiens.

CXCL16 is functionally linked, without direction, to [same complex, shared input] CXCR6, GNAI1, GNAI2, GNAI3, GNAT3, GNB1, GNG2.
CXCL16 is inhibited by (-) [inhibition] GPSM1, GPSM3.